Curated chemical-gene interactions, Comparative Toxicogenomics Database
Organism: Mus musculus

The compound results in decreased expression of mRNA:
- Ccnd1, Fos, Il1b, Il6, Jun, Tnf (PMID 21071580)

The compound results in decreased phosphorylation of protein:
- Mapk1, Mapk3, Rxra, Stat3 (PMID 21071580)

The compound results in increased expression of mRNA:
- Cdkn1a, Rarb (PMID 21071580)

The compound results in decreased expression of protein:
- Tnf (PMID 21071580)

Compound: 3,7,11,15-tetramethyl-2,4,6,10,14-hexadecapentaenoic acid (MeSH C034534)
